# cka-1, Protein CKA-1 (Caenorhabditis elegans)

Lipid-related gene in the LIPID MAPS Proteome Database (LMP008234). Gene ID 177807. UniProt O17610, B3GWD5.

Synonyms: CELE_C28D4.2
GO function: choline kinase activity (IDA)
GO process: CDP-choline pathway (IDA)
GO component: cell cortex (IDA); cytoplasm (IDA)
Domains: Protein kinase-like domain